MNXR158669: 2, 4-Dienoyl Coenzyme A Reductase (NADPH)

Reaction: NADH (MNXM10) + (2E,4E)-decadienoyl-CoA (MNXM1104901) + H(+) (MNXM1) = (3E)-decenoyl-CoA (MNXM1105996) + NAD(+) (MNXM8)
Mass and charge balanced.
Compounds:
- NADH (MNXM10; chebi:57945), C21H27N7O14P2, charge -2, SMILES NC(=O)C1=CN([C@@H]2O[C@H](COP(=O)([O-])OP(=O)([O-])OC[C@H]3O[C@@H](N4C=NC5=C4N=CN=C5N)[C@H](O)[C@@H]3O)[C@@H](O)[C@H]2O)C=CC1
- (2E,4E)-decadienoyl-CoA (MNXM1104901; chebi:62244), C31H46N7O17P3S, charge -4, SMILES CCCCC/C=C/C=C/C(=O)SCCNC(=O)CCNC(=O)[C@H](O)C(C)(C)COP(=O)([O-])OP(=O)([O-])OC[C@H]1O[C@@H](N2C=NC3=C2N=CN=C3N)[C@H](O)[C@@H]1OP(=O)([O-])[O-]
- H(+) (MNXM1; mnx:PROTON), H, charge 1, SMILES [H+]
- (3E)-decenoyl-CoA (MNXM1105996; chebi:84793), C31H48N7O17P3S, charge -4, SMILES CCCCCC/C=C/CC(=O)SCCNC(=O)CCNC(=O)[C@H](O)C(C)(C)COP(=O)([O-])OP(=O)([O-])OC[C@H]1O[C@@H](N2C=NC3=C2N=CN=C3N)[C@H](O)[C@@H]1OP(=O)([O-])[O-]
- NAD(+) (MNXM8; chebi:57540), C21H26N7O14P2, charge -1, SMILES NC(=O)C1=CC=C[N+]([C@@H]2O[C@H](COP(=O)([O-])OP(=O)([O-])OC[C@H]3O[C@@H](N4C=NC5=C4N=CN=C5N)[C@H](O)[C@@H]3O)[C@@H](O)[C@H]2O)=C1

The same reaction in each source database:
- BiGG HMR_3296 (2, 4-Dienoyl Coenzyme A Reductase (NADPH)): Nicotinamide adenine dinucleotide + 3-Decenoyl Coenzyme A = H+ + Nicotinamide adenine dinucleotide - reduced + 2,4-Decadienoyl Coenzyme A
- BiGG HMR_3322 (2, 4-Dienoyl Coenzyme A Reductase (NADPH)): Nicotinamide adenine dinucleotide + 3-Decenoyl Coenzyme A = H+ + Nicotinamide adenine dinucleotide - reduced + 2,4-Decadienoyl Coenzyme A
